A drug group

## Class
  Metabolizing enzyme inhibitor

Name of this drug group: CYP2A6 inhibitor
KEGG drug group DG01525

## Members
  D00139  Methoxsalen (JP18/USP)  <JP/US>
  D00964  Letrozole (JAN/USP/INN)  <JP/US>
  D00707  Fomepizole (JAN/USAN/INN)  <JP/US>
